D-alanyl-D-alanine carboxypeptidase dacA (dacA, b0632, UniProt P0AEB2); also called DD-carboxypeptidase, DD-peptidase, Beta-lactamase, Penicillin-binding protein 5, PBP-5

Organism: Escherichia coli K-12 MG1655
EC: 3.4.16.4, 3.5.2.6
Location: Cell inner membrane; Peripheral membrane protein; Cytoplasmic side.
General function: Involved in carboxypeptidase activity
Specific function: Removes C-terminal D-alanyl residues from sugar-peptide cell wall precursors

Reactions
Water + a β-lactam => a substituted β-amino acid
Water + three disacharide linked murein units (pentapeptide crosslinked tetrapeptide (A2pm->D-ala) tetrapeptide corsslinked tetrapeptide (A2pm->D-ala)) (middle of chain) => D-Alanine + three disacharide linked murein units (tetrapeptide crosslinked tetrapeptide (A2pm->D-ala) & tetrapeptide corsslinked tetrapeptide (A2pm->D-ala)) (middle of chain)
Water + two disacharide linked murein units, pentapeptide crosslinked tetrapeptide (A2pm->D-ala) (middle of chain) => D-Alanine + two disacharide linked murein units, tetrapeptide corsslinked tetrapeptide (A2pm->D-ala) (middle of chain)
Water + two linked disacharide pentapeptide and tetrapeptide murein units (uncrosslinked, middle of chain) => D-Alanine + two linked disacharide tetrapeptide murein units (uncrosslinked, middle of chain)
Water + two linked disacharide pentapeptide and tripeptide murein units (uncrosslinked, middle of chain) => D-Alanine + two linked disacharide tetrapeptide and tripeptide murein units (uncrosslinked, middle of chain)
Water + two linked disacharide pentapeptide murein units (uncrosslinked, middle of chain) => D-Alanine + two linked disacharide pentapeptide and tetrapeptide murein units (uncrosslinked, middle of chain)

Metabolites
D-Alanine; Water

Gene Ontology
Function: carboxypeptidase activity; catalytic activity; exopeptidase activity; hydrolase activity; peptidase activity; peptidase activity, acting on L-amino acid peptides; serine-type carboxypeptidase activity; serine-type D-Ala-D-Ala carboxypeptidase activity
Process: macromolecule metabolic process; metabolic process; protein metabolic process; proteolysis

References
PMID 9278503, PMID 3279397, PMID 6319180, PMID 10967102, PMID 16738553, PMID 1597468, PMID 14555648, PMID 15938610, PMID 8905232, PMID 3316191, PMID 8424800, PMID 7042389